Candidate Homo sapiens genes, from OCR of the figure and alias matching: CCL2, IL1B, IL6, TNF, NFKB1, GABPA, NFE2L2, H1-0, H1-1, H1-2, H1-3, H1-4, H1-5, H1-6, H1-7, H1-8, H1-10, H2AB1, H2AJ, H2AZ2, H2AX, MACROH2A1, MACROH2A2, H2AZ1, H2AC1, H2AC6, H2AC7, H2AC12, H2AC14, H2AC21, H2AC20, H2AC25, H2BC1, H2BC3, H2BC5, H2BC9, H2BC11, H2BC12, H2BC13, H2BC14, H2BC15, H2BC17, H2BC18, H2BC19P, H2BC20P, H2BC21, H2BC26, H2BC12L, H2BW2, H2BW1, H3-4, H3-5, H4C7, TUBA4A, H2AC18, TUBA3D

Caption: The inflammatory pathways involved in the DN process. High glucose or stimulating factors cause the activation of multiple pathways, including P38/MAPK, PI3K/AKT, TLR4/NLRP3 and the novel CRP/DPP4/CD32b, which all further activate NF-κB pathway, and transcriptionally promote the expression of multiple inflammatory cytokines to enhance inflammation. SMAD7 can inhibit NF-κB activity. NRF2 has anti-inflammatory and antioxidant functions in DN. In addition, JAK/STAT pathway induces IL-6 to promote the inflammatory response in DN. DN, diabetic nephropathy; IL, interleukin; TNF, tumor necrosis factor; NF-κB, Nuclear factor-κB; MCP-1, monocyte chemoattractant protein-1; STAT, Signal transducer and activator of transcription; NRF2, Nuclear factor-2 erythroid related factor; NLRP3, NOD-like receptor protein 3; ROS, reactive oxygen species; DPP4, dipeptidyl peptidase-4; MAPK, mitogen-activated protein kinase; JAK2, Janus kinase; TLR4, Toll-like receptors 4; CRP, C-reactive protein; AGE, advanced glycation end product; RAGE, Receptor for advanced glycosylation end products; Ang II, angiotensin II; TGF, Transforming growth factor.
Paper: Epigenetics and Inflammation in Diabetic Nephropathy. Bao-Yi Shao, et al. Front Physiol. 2021;12:649587. PMC8131683, F2
Pathway figure: Epigenetics and Inflammation in Diabetic Nephropathy
